L-proline biosynthesis III

7 reactions in ModelSEED biochemistry, ordered through shared intermediates.

1. L-Ornithine:2-oxo-acid aminotransferase (rxn00467): 2-Oxoglutarate + Ornithine <=> L-Glutamate + L-Glutamate5-semialdehyde. EC 2.6.1.13
2. ATP:L-glutamate 5-phosphotransferase (rxn00179): ATP + L-Glutamate <=> ADP + L-Glutamyl 5-phosphate. EC 2.7.2.11; dG'0 8.0 +/- 0.6 kcal/mol (eQuilibrator)
3. L-glutamate-5-semialdehyde:NADP+ 5-oxidoreductase (phosphorylating) (rxn02373): NADP + Phosphate + L-Glutamate5-semialdehyde <=> NADPH + H+ + L-Glutamyl 5-phosphate. EC 1.2.1.41; dG'0 3.4 +/- 0.4 kcal/mol (eQuilibrator)
4. L-Proline:NAD+ 5-oxidoreductase (rxn00929): NADH + 2 H+ + 1-Pyrroline-5-carboxylate => NAD + L-Proline. EC 1.5.1.2; dG'0 -5.7 +/- 2.1 kcal/mol (dGPredictor)
5. proline oxidase (rxn20650): L-Proline + NAD-P-OR-NOP <=> 2 H+ + 1-Pyrroline-5-carboxylate + NADH-P-OR-NOP. EC 1.5.1.2
6. L-Proline:NADP+ 5-oxidoreductase (rxn00931): NADPH + 2 H+ + 1-Pyrroline-5-carboxylate => NADP + L-Proline. EC 1.5.1.2; dG'0 -6.0 +/- 0.0 kcal/mol (openTECR)
7. R03314 (rxn02374): L-Glutamate5-semialdehyde <=> H2O + H+ + 1-Pyrroline-5-carboxylate

Classes: L-proline Biosynthesis; Proteinogenic Amino Acid Biosynthesis; Amino Acid Biosynthesis

Contains: L-proline biosynthesis I